MNXR191430: 17beta,20alpha-hydroxysteroid dehydrogenase

Reaction: NAD(P) (MNXM137) + 17beta-estradiol (MNXM733896) = NAD(P)H (MNXM162231) + estrone (MNXM734122)
Not balanced or not checked.
EC numbers: 1.1.1.62 (17beta-estradiol 17-dehydrogenase)

The same reaction in each source database:
- ModelSEED rxn19675 (17beta,20alpha-hydroxysteroid dehydrogenase; 17beta-HSD; 17beta-estradiol dehydrogenase; 20alpha-hydroxysteroid dehydrogenase; ESTRADIOL-17-BETA-DEHYDROGENASE-RXN.c; estradiol 17beta-dehydrogenase; estradiol dehydrogenase; estradiol-17beta:NAD(P)+ 17-oxidoreductase; estrogen 17-oxidoreductase): Estradiol + NAD-P-OR-NOP = H+ + Estrone + NADH-P-OR-NOP
- ModelSEED rxn19676 (17beta,20alpha-hydroxysteroid dehydrogenase; 17beta-HSD; 17beta-estradiol dehydrogenase; 20alpha-hydroxysteroid dehydrogenase; ESTRADIOL-17-BETA-DEHYDROGENASE-RXN.r; estradiol 17beta-dehydrogenase; estradiol dehydrogenase; estradiol-17beta:NAD(P)+ 17-oxidoreductase; estrogen 17-oxidoreductase): Estradiol + NAD-P-OR-NOP = H+ + Estrone + NADH-P-OR-NOP
